MNXR171209: reaction in the MetaNetX namespace

Reaction: 4alpha-hydroxymethyl-ergosta-7,24(24(1))-dien-3beta-ol + 2 Fe(III)-[cytochrome b5] + H2O = 2 Fe(II)-[cytochrome b5] + 24-methylidenelophenol + O2
Not balanced or not checked.
Compounds:
- 4alpha-hydroxymethyl-ergosta-7,24(24(1))-dien-3beta-ol (MNXM10263; chebi:142848), C29H48O2, charge 0, SMILES C=C(CC[C@@H](C)[C@H]1CC[C@H]2C3=CC[C@H]4[C@H](CO)[C@@H](O)CC[C@]4(C)[C@H]3CC[C@]12C)C(C)C
- Fe(III)-[cytochrome b5] (MNXM1090126; rheaG:10439)
- H2O (WATER; mnx:WATER), H2O, charge 0, SMILES [H]O[H]
- Fe(II)-[cytochrome b5] (MNXM1090125; rheaG:10438)
- 24-methylidenelophenol (MNXM1371336; chebi:29107), C29H48O, charge 0, SMILES C=C(CC[C@@H](C)[C@H]1CC[C@H]2C3=CC[C@H]4[C@H](C)[C@@H](O)CC[C@]4(C)[C@H]3CC[C@]12C)C(C)C
- O2 (MNXM735438; chebi:15379), O2, charge 0, SMILES O=O

The same reaction in each source database:
- Rhea 58872: 24-methylidenelophenol + 2 Fe(II)-[cytochrome b5] + O2 + 2 H(+) = 4alpha-hydroxymethyl-ergosta-7,24(24(1))-dien-3beta-ol + 2 Fe(III)-[cytochrome b5] + H2O
